# Carbinoxamine H1 Antihistamine Smooth Muscle Relaxation Action Pathway (SMP0174896, PW176582)

Organism: Homo sapiens
Category: Metabolite Pathway / Drug Action

## Description
Carbinoxamine is an H1-antihistamine. H1-antihistamines interfere with the agonist action of histamine at the H1 receptor and are administered to attenuate inflammatory process in order to treat conditions such as allergic rhinitis, allergic conjunctivitis, and urticaria. H1-antihistamines act on H1 receptors in T-cells to inhibit the immune response, in blood vessels to constrict dilated blood vessels, and in smooth muscles of lungs and intestines to relax those muscles. H1-antihistamines interfere with the agonist action of histamine at the H1 receptor and are administered to attenuate inflammatory process in order to treat conditions such as allergic rhinitis, allergic conjunctivitis, and urticaria. H1-antihistamines act on H1 receptors in T-cells to inhibit the immune response, in blood vessels to constrict dilated blood vessels, and in smooth muscles of lungs and intestines to relax those muscles. Allergies causes blood vessel dilation which causes swelling (edema) and fluid leakage. Carbinoxamine also inhibits the H1 histamine receptor on bronchiole smooth muscle myocytes. This normally activates the Gq signalling cascade which activates phospholipase C which catalyzes the production of Inositol 1,4,5-trisphosphate (IP3) and Diacylglycerol (DAG). Because of the inhibition, IP3 doesn't activate the release of calcium from the sarcoplasmic reticulum, and DAG doesn't activate the release of calcium into the cytosol of the endothelial cell. This causes a low concentration of calcium in the cytosol, and it, therefore, cannot bind to calmodulin.Calcium bound calmodulin is required for the activation of myosin light chain kinase. This prevents the phosphorylation of myosin light chain 3, causing an accumulation of myosin light chain 3. This causes muscle relaxation, opening up the bronchioles in the lungs, making breathing easier.

## Proteins
Protein kinase C alpha type (PRKCA, P17252); Myosin light chain kinase, smooth muscle (MYLK, Q15746); Histamine H1 receptor (HRH1, P35367); Voltage-dependent P/Q-type calcium channel subunit alpha-1A (CACNA1A, O00555); Voltage-dependent L-type calcium channel subunit beta-1 (CACNB1, Q02641); Voltage-dependent calcium channel subunit alpha-2/delta-2 (CACNA2D2, Q9NY47); Inositol 1,4,5-trisphosphate receptor type 1 (ITPR1, Q14643); Myosin light chain 3 (MYL3, P08590); Calmodulin-1 (CALM1, P0DP23); Phospholipase; Calmodulin; Kinase

## Genes in the diagram
GNAQ, PLCB1, PPP1CB

## Compounds and other labels in the diagram
Calcium; Carbinoxamine; diacylglycerol; Histamine; Inhibition; Inositol 1,4,5-trisphosphate; Magnesium; Manganese; Phosphatidylinositol 4,5-bisphosphate; Protein

## References
PMID 29126136, PMID 17139284, PMID 17016423, PMID 6387510, PMID 6385987, PMID 7925473, PMID 12508121, PMID 3417683, PMID 3357795, PMID 2789520, PMID 11118617, PMID 10760467, PMID 9628581, PMID 10198165, PMID 8575746